EC 1.14.14.132: (-)-4'-demethyl-deoxypodophyllotoxin 4-hydroxylase

Reaction catalysed:
- (-)-4'-desmethyl-deoxypodophyllotoxin + reduced [NADPH--hemoprotein reductase] + O2 = 4'-demethylepipodophyllotoxin + oxidized [NADPH--hemoprotein reductase] + H2O + H(+)
Other names: CYP82D61
Comments:
- A cytochrome P450 (heme-thiolate) protein characterized from the plant Sinopodophyllum hexandrum.
- The enzyme produces the direct precursor to etoposide, a potent anticancer drug.
- It can also act on (-)-deoxypodophyllotoxin with lower efficiency.
- Formerly EC 1.14.13.214.
Class: Oxidoreductases (EC 1.-.-.-) > Acting on paired donors, with incorporation or reduction of molecular oxygen. The oxygen incorporated need not be derived from O2 (EC 1.14.-.-) > With reduced flavin or flavoprotein as one donor, and incorporation of one atom of oxygen (EC 1.14.14.-)
Rhea reactions: (-)-4'-desmethyl-deoxypodophyllotoxin + reduced [NADPH--hemoprotein reductase] + O2 = 4'-demethylepipodophyllotoxin + oxidized [NADPH--hemoprotein reductase] + H2O + H(+) (RHEA:49032)
Cofactors recorded on its proteins: heme (1)
Pathways recorded on its proteins:
- Aromatic compound metabolism; phenylpropanoid biosynthesis (1)

Swiss-Prot proteins (1 in 1 organisms):
- Sinopodophyllum hexandrum (Himalayan may apple) (Podophyllum hexandrum): CYP82D61 (A0A0N7F297)
